BioModels MODEL1112150000: Tiemann2011_PhenotypeTransitions

Publication: PMID 22029623

Compartments: Liver (size 0.0025); Plasma (size 0.0025)

Species
- FC [Liver]: symbol species_1; initial 1.9366
- CE_cyt [Liver]: symbol species_2; initial 0.6624
- CE_ER [Liver]: symbol species_3; initial 0
- TG_cyt [Liver]: symbol species_4; initial 3.1832
- TG_ER [Liver]: symbol species_5; initial 0
- TG_plasma [Plasma]: symbol species_6; initial 0.46
- CE_plasma [Plasma]: symbol species_7; initial 0.61
- CE_HDL [Plasma]: symbol species_8; initial 1.35
- FFA [Plasma]: symbol species_9; initial 0.34; fixed

Reactions
1. FCprod: (nothing) => FC [Liver]
   rate = compartment_1 * function_2(v)
   with v = 0.0245
2. FCmet: FC [Liver] => (nothing)
   rate = compartment_1 * k1 * species_1
   with k1 = 0.0488485
3. CEforcyt: FC [Liver] => CE_cyt [Liver]
   rate = compartment_1 * k1 * species_1
   with k1 = 5.3418
4. CEdefcyt: CE_cyt [Liver] => FC [Liver]
   rate = compartment_1 * k1 * species_2
   with k1 = 27.0264
5. CEforer: FC [Liver] => CE_ER [Liver]
   rate = compartment_1 * k1 * species_1
   with k1 = 0.252437
6. CEdefer: CE_ER [Liver] => FC [Liver]
   rate = compartment_1 * k1 * species_3
   with k1 = 0.610892
7. TGprodcyt: (nothing) => TG_cyt [Liver]
   rate = compartment_1 * function_2(v)
   with v = 1.80635e-05
8. TGmetcyt: TG_cyt [Liver] => (nothing)
   rate = compartment_1 * k1 * species_4
   with k1 = 0.701735
9. TGforcyt: TG_ER [Liver] => TG_cyt [Liver]
   rate = compartment_1 * k1 * species_5
   with k1 = 5.60892
10. TGproder: (nothing) => TG_ER [Liver]
   rate = compartment_1 * function_2(v)
   with v = 1.30725e-05
11. TGmeter: TG_ER [Liver] => (nothing)
   rate = compartment_1 * k1 * species_5
   with k1 = 0.340947
12. TGforer: TG_cyt [Liver] => TG_ER [Liver]
   rate = compartment_1 * k1 * species_4
   with k1 = 3.05246
13. fFFA: FFA [Plasma] => TG_cyt [Liver]
   rate = k1 * species_9
   with k1 = 0.0155327
14. VLDLTG: TG_ER [Liver] => TG_plasma [Plasma]
   rate = k1 * species_5
   with k1 = 0.019342
15. VLDLCE: CE_ER [Liver] => CE_plasma [Plasma]
   rate = k1 * species_3
   with k1 = 0.00308588
16. TGupthep: TG_plasma [Plasma] => TG_cyt [Liver]
   rate = k1 * species_6
   with k1 = 0.00132591
17. CEupthep: CE_plasma [Plasma] => CE_cyt [Liver]
   rate = k1 * species_7
   with k1 = 0.00132591
18. TGuptper: TG_plasma [Plasma] => (nothing)
   rate = compartment_2 * k1 * species_6
   with k1 = 0.0057377
19. CEuptper: CE_plasma [Plasma] => (nothing)
   rate = compartment_2 * k1 * species_7
   with k1 = 0.0057377
20. CEforhdl: (nothing) => CE_HDL [Plasma]
   rate = compartment_2 * function_2(v)
   with v = 0.0736
21. CEupthdl: CE_HDL [Plasma] => CE_cyt [Liver]
   rate = k1 * species_8
   with k1 = 0.000136296
22. TGhydhep: TG_plasma [Plasma] => TG_cyt [Liver]
   rate = k1 * species_6
   with k1 = 0.0226027
23. TGhydper: TG_plasma [Plasma] => (nothing)
   rate = compartment_2 * k1 * species_6
   with k1 = 0.185873

Functions
- function_2(v) = v